RHEA:23780: 2-methylcitrate synthase

Enzyme classification: EC 2.3.3.5, 2-methylcitrate synthase
Equation: propanoyl-CoA + oxaloacetate + H2O = (2S,3S)-2-methylcitrate + CoA + H(+)
Left side:
- propanoyl-CoA [propionyl-CoA(4−)]: CHEBI:57392; formula C24H36N7O17P3S, charge -4; SMILES CCC(=O)SCCNC(=O)CCNC(=O)[C@H](O)C(C)(C)COP(=O)([O-])OP(=O)([O-])OC[C@H]1O[C@@H](n2cnc3c(N)ncnc32)[C@H](O)[C@@H]1OP(=O)([O-])[O-]
- oxaloacetate [oxaloacetate(2−)]: CHEBI:16452; formula C4H2O5, charge -2; SMILES O=C([O-])CC(=O)C(=O)[O-]
- H2O [water]: CHEBI:15377; formula H2O, charge 0; SMILES O
Right side:
- (2S,3S)-2-methylcitrate [(2S,3S)-2-methylcitrate(3−)]: CHEBI:58853; formula C7H7O7, charge -3; SMILES C[C@H](C(=O)[O-])[C@@](O)(CC(=O)[O-])C(=O)[O-]
- CoA [coenzyme A(4−)]: CHEBI:57287; formula C21H32N7O16P3S, charge -4; SMILES CC(C)(COP(=O)([O-])OP(=O)([O-])OC[C@H]1O[C@@H](n2cnc3c(N)ncnc32)[C@H](O)[C@@H]1OP(=O)([O-])[O-])[C@@H](O)C(=O)NCCC(=O)NCCS
- H(+) [hydron]: CHEBI:15378; formula H, charge 1; SMILES [H+]
Reaction SMILES (left to right): CCC(=O)SCCNC(=O)CCNC(=O)[C@H](O)C(C)(C)COP(=O)([O-])OP(=O)([O-])OC[C@H]1O[C@@H](N2C=NC3=C2N=CN=C3N)[C@H](O)[C@@H]1OP(=O)([O-])[O-].O=C([O-])CC(=O)C(=O)[O-].[H]O[H]>>C[C@H](C(=O)[O-])[C@@](O)(CC(=O)[O-])C(=O)[O-].CC(C)(COP(=O)([O-])OP(=O)([O-])OC[C@H]1O[C@@H](N2C=NC3=C2N=CN=C3N)[C@H](O)[C@@H]1OP(=O)([O-])[O-])[C@@H](O)C(=O)NCCC(=O)NCCS.[H+]
Status: approved, chemically balanced.
Gene Ontology function: GO:0050440 2-methylcitrate synthase activity
Cross-references: EcoCyc 2-METHYLCITRATE-SYNTHASE-RXN; MetaCyc 2-METHYLCITRATE-SYNTHASE-RXN; KEGG R00931
Specific form of: propanoyl-CoA + oxaloacetate + H2O = 2-methylcitrate + CoA + H(+) (RHEA:57492)

Enzymes curated in Swiss-Prot (15 proteins, 14 organisms):
- Antarctic bacterium DS2-3R: gltA, 2-methylcitrate synthase (O34002; experimental; PMID:9579066)
- Aspergillus fumigatus (Neosartorya fumigata): mcsA, 2-methylcitrate synthase, mitochondrial (Q50I20; experimental; PMID:16008561)
- Aspergillus fumigatus (strain CBS 144.89 / FGSC A1163 / CEA10) (Neosartorya fumigata): mcsA, 2-methylcitrate synthase, mitochondrial (B0YD89; experimental; PMID:17973657)
- Aspergillus nidulans (strain FGSC A4 / ATCC 38163 / CBS 112.46 / NRRL 194 / M139) (Emericella nidulans): mcsA, 2-methylcitrate synthase, mitochondrial (Q9TEM3; experimental; PMID:10712680)
- Corynebacterium glutamicum (strain ATCC 13032 / DSM 20300 / JCM 1318 / BCRC 11384 / CCUG 27702 / LMG 3730 / NBRC 12168 / NCIMB 10025 / NRRL B-2784 / 534): prpC1, 2-methylcitrate synthase 1 (Q8NSH7; experimental; PMID:11976302); prpC2, 2-methylcitrate synthase 2 (Q8NSL1; experimental; PMID:11976302)
- Cupriavidus necator (Alcaligenes eutrophus) (Ralstonia eutropha): prpC, 2-methylcitrate synthase (Q937N9; experimental; PMID:11495997)
- Escherichia coli (strain K12): prpC, 2-methylcitrate synthase (P31660; experimental; PMID:12473114, PMID:9325432, PMID:9579066)
- Fusarium solani (Filamentous fungus): mcsA, 2-methylcitrate synthase, mitochondrial (C7C435; experimental; PMID:19661181)
- Gibberella moniliformis (Maize ear and stalk rot fungus) (Fusarium verticillioides): mcsA, 2-methylcitrate synthase, mitochondrial (C7C436; experimental; PMID:19661181)
- Mycobacterium tuberculosis (strain ATCC 35801 / TMC 107 / Erdman): gltA1, 2-methylcitrate synthase (H8F0D7; experimental; PMID:16689789)
- Salmonella typhimurium (strain LT2 / SGSC1412 / ATCC 700720): prpC, 2-methylcitrate synthase (Q56063; experimental; PMID:10482501, PMID:20970504)
- Yarrowia lipolytica (strain CLIB 122 / E 150) (Yeast) (Candida lipolytica): YALI0E02684g, 2-methylcitrate synthase, mitochondrial (Q6C793; experimental; PMID:7117251)
- Mycobacterium tuberculosis (strain ATCC 25618 / H37Rv): prpC, 2-methylcitrate synthase (I6Y9Q3; by similarity)
- Shewanella oneidensis (strain ATCC 700550 / JCM 31522 / CIP 106686 / LMG 19005 / NCIMB 14063 / MR-1): prpC, 2-methylcitrate synthase (Q8EJW2; by similarity)

Literature: PMID:11976302, PMID:38704976, PMID:19661181, PMID:11495997, PMID:9325432, PMID:9579066, PMID:12473114, PMID:10482501
